# Macrocephaly/autism syndrome
KEGG disease H02723
Category: Congenital malformation

Macrocephaly/autism syndrome refers to a subset of individuals within the autism spectrum with extreme macrocephaly or head circumference more than two standard deviations above the mean. The association with mutations in PTEN was confirmed in 10-20% of cases with autism and macrocephaly.

Genes
  PTEN (phosphatase and tensin homolog)

Networks
  PI3K signaling (nt06530)

Classification
  Human diseases in ICD-11 classification > 20 Developmental anomalies > Multiple developmental anomalies or syndromes > LD20  Syndromes with central nervous system anomalies as a major feature
  Pathway-based classification of diseases > Signal transduction > nt06530  PI3K signaling

Cross-references
  ICD-11: LD20.Y
  MeSH: C565342
  OMIM: 605309

References
  Butler MG et al. Subset of individuals with autism spectrum disorders and extreme macrocephaly associated with germline PTEN tumour suppressor gene mutations. J Med Genet 42:318-21 (2005) doi:10.1136/jmg.2004.024646
  Keppler-Noreuil KM et al. Somatic overgrowth disorders of the PI3K/AKT/mTOR pathway & therapeutic strategies. Am J Med Genet C Semin Med Genet 172:402-421 (2016) doi:10.1002/ajmg.c.31531
